Reaction: 1,2-Diacyl-sn-glycerol(16:0/20:5(5Z,8Z,11Z,14Z,17Z)) + Phosphatidylcholine(18:1(9Z)/16:0) = 1-18:1(9Z)-2-lysophosphatidylcholine + Triacylglycerol (16:0/20:5(5Z,8Z,11Z,14Z,17Z)/16:0)
Not balanced or not checked.
Compounds:
- 1,2-Diacyl-sn-glycerol(16:0/20:5(5Z,8Z,11Z,14Z,17Z)) (MNXM1091517; biggM:12dgr160205n3)
- Phosphatidylcholine(18:1(9Z)/16:0) (MNXM1093763; biggM:pc1819Z160)
- 1-18:1(9Z)-2-lysophosphatidylcholine (MNXM1091652; biggM:1agpc181)
- Triacylglycerol (16:0/20:5(5Z,8Z,11Z,14Z,17Z)/16:0) (MNXM1094180; biggM:tag160205n3160)

The same reaction in each source database:
- BiGG: 1-18:1(9Z)-2-lysophosphatidylcholine + Triacylglycerol (16:0/20:5(5Z,8Z,11Z,14Z,17Z)/16:0) = 1,2-Diacyl-sn-glycerol(16:0/20:5(5Z,8Z,11Z,14Z,17Z)) + Phosphatidylcholine(18:1(9Z)/16:0)

Names: Phospholipid: diacylglycerol acyltransferase (16:0/20:5(5Z,8Z,11Z,14Z,17Z)/16:0)

Source identifiers: BiGG PLDAGAT_PALM_EPA_PALM_PC_5_c
MetaNetX MNXR161968
